Glycerol degradation via glycerol kinase pathway in Streptococcus pyogenes serotype M3 (strain ATCC BAA-595 / MGAS315)

Class: Polyol metabolism

Sub-pathway: sn-glycerol 3-phosphate from glycerol
Step 1 of 1: Glycerol kinase, gene glpK (SpyM3_1468), UniProt P0DA16, EC 2.7.1.30
  glycerol + ATP = sn-glycerol 3-phosphate + ADP + H(+) [RHEA:21644]
  Regulation: Activated by phosphorylation and inhibited by fructose 1,6-bisphosphate (FBP).
  Evidence for the pathway: by sequence model
